MNXR158771: Steryl-Ester Acylhydrolase

Reaction: Cholesterol-Ester-5-Tetra (MNXM1092246) + H2O (WATER) = cis-tetradec-5-enoic acid (MNXM1369296) + cholesterol (MNXM726122)
Not balanced or not checked.
Compounds:
- Cholesterol-Ester-5-Tetra (MNXM1092246; biggM:M01470)
- H2O (WATER; mnx:WATER), H2O, charge 0, SMILES [H]O[H]
- cis-tetradec-5-enoic acid (MNXM1369296; chebi:70716), C14H26O2, charge 0, SMILES CCCCCCCC/C=C\CCCC(=O)O
- cholesterol (MNXM726122; chebi:16113), C27H46O, charge 0, SMILES CC(C)CCC[C@@H](C)[C@H]1CC[C@H]2[C@@H]3CC=C4C[C@@H](O)CC[C@]4(C)[C@H]3CC[C@]12C

The same reaction in each source database:
- BiGG HMR_3689 (Steryl-Ester Acylhydrolase): H+ + Chsterol c + 5Z-Tetradecenoic Acid = H2O H2O + Cholesterol-Ester-5-Tetra
